Gene cluster studied by experiment.
Organism: Rhodopirellula sp. SWK7
Genome: CAWLDL010000001.1, 6731951-6765929
Loci: 
Evidence: RNA-seq, differential gene expression, HPAEC-PAD, SDS-PAGE, para-hydroxybenzoic acid (PAHBAH) assay, reducing-sugar assay, Carbohydrate Polyacrylamide Gel Electrophoresis (C-PAGE), enzyme activity assay 
PMID: 39738071

Genes in order:

CAWLDL010000001_1, 1-1404 (+): CAZyme, GH29
CAWLDL010000001_2, 1635-2195 (-)
CAWLDL010000001_3, 2331-3212 (-): CAZyme, GH29
CAWLDL010000001_4, 3365-4897 (-): CAZyme, GH141
CAWLDL010000001_5, 5658-6773 (-)
CAWLDL010000001_6, 6925-7110 (+)
CAWLDL010000001_7, 7406-7642 (+)
CAWLDL010000001_8, 7599-7754 (-)
CAWLDL010000001_9, 7940-8743 (-): signal transduction protein, SBP_bac_10
CAWLDL010000001_10, 9228-9497 (-)
CAWLDL010000001_11, 9476-9706 (-)
CAWLDL010000001_12, 9888-11675 (-)
CAWLDL010000001_13, 11811-13445 (-)
CAWLDL010000001_14, 13489-15186 (-): CAZyme, GH29
CAWLDL010000001_15, 15348-16718 (-)
CAWLDL010000001_16, 16862-17881 (-)
CAWLDL010000001_17, 18318-19805 (-)
CAWLDL010000001_18, 19802-21442 (-)
CAWLDL010000001_19, 21486-21803 (-)
CAWLDL010000001_20, 21849-23615 (-)
CAWLDL010000001_21, 23860-25044 (-): CAZyme, GH168
CAWLDL010000001_22, 25041-26495 (-): CAZyme, GH29
CAWLDL010000001_23, 26650-28428 (-): CAZyme, GH29
CAWLDL010000001_24, 28997-29260 (+)
CAWLDL010000001_25, 29372-29644 (-)
CAWLDL010000001_26, 31257-33299 (+)
CAWLDL010000001_27, 33281-33979 (+): transcription factor, GerE,DBD-SUPERFAMILY + 0041905

This is fucoidan degradation locus of Rhodopirellula sp. SWK7 (PUL0771).